Automatic matches of the figure's words to Homo sapiens gene names (unchecked): HRAS, LINC-PINT, GRIN1, GRIN2A, GRIN2B, GRIN2C, GRIN2D, GRIN3A, GRIN3B, NAGS, GDA, PAEP, SLC25A16, RASA1, RASA2, RASA3, SHANK3, SYNGAP1, ARHGAP32

Caption: We found 142 deregulated genes in Dp(16)1Yey/+ with 77 up-regulated. (A, B) Using Webgestalt suite, we identified two significant networks (A) and (B). (A) A network that includes eight genes from the 70 up-regulated list with an enrichment in Gene Ontology Biological Process: chemical synaptic transmission (P = 220446 × 10−16). (B) A network that includes four genes from the 77 up-regulated list with an enrichment in Gene Ontology Biological Process: Biological Process: glutamate receptor signaling pathway (P = 220446 × 10−16). Note that the three genes (Camk2a, Gda, and Dlgap3) are part of a protein network of ARC-dependent DLG4 interactors that include 20 proteins (), indicating an over enrichment of 43.85-fold compared with expectations (hypergeometric P-value = 4.20 × 10−5). (parameters: 3, 20, 77, and 22,508 number of mouse genes from Mouse Ensembl [GRCm38.p6]).
Paper: Chr21 protein–protein interactions: enrichment in proteins involved in intellectual disability, autism, and late-onset Alzheimer’s disease. Julia Viard, et al. Life Sci Alliance. 2022 Dec;5(12):e202101205. PMC9348576, SF2
Pathway figure: Products of deregulated genes in Dp(16)1Yey/+ are enriched in proteins linked to glutamate receptor signaling pathway and in proteins involved in an ARC–PSD95 complex linked to ID and intelligence
